Ligand: TPS1
Organism: Arabidopsis thaliana
Protein name: Alpha,alpha-trehalose-phosphate synthase [UDP-forming] 1

Receptors in cell-cell communication lists:
ARA6: listed by PlantPhoneDB; from interactome2.0
TRE1 (Trehalase): listed by PlantPhoneDB; from STRING